Curated chemical-gene interactions, Comparative Toxicogenomics Database
Organism: organism not stated

Interactions in context:
- the compound inhibits the reaction [[GJB2 protein co-treated with GJB1 protein] results in increased susceptibility to Cisplatin] (PMID 23747833)

Compound: oleylamide (MeSH C029407)
